Flagellar assembly (eco02040)

Organism: Escherichia coli K-12 MG1655
Source: ECMDB

Proteins
Basal-body rod modification protein FlgD (flgD, b1075, P75936); Flagella basal body P-ring formation protein FlgA (flgA, b1072, P75933); Flagella synthesis protein FlgN (flgN, b1070, P43533); Flagellar FliJ protein (fliJ, b1942, P52613); Flagellar L-ring protein (flgH, b1079, P0A6S0); Flagellar M-ring protein (fliF, b1938, P25798); Flagellar P-ring protein (flgI, b1080, P0A6S3); Flagellar assembly protein FliH (fliH, b1940, P31068); Flagellar basal body rod protein FlgB (flgB, b1073, P0ABW9); Flagellar basal-body rod protein FlgC (flgC, b1074, P0ABX2); Flagellar basal-body rod protein FlgF (flgF, b1077, P75938); Flagellar basal-body rod protein FlgG (flgG, b1078, P0ABX5); Flagellar biosynthesis protein FlhA (flhA, b1879, P76298); Flagellar biosynthetic protein FlhB (flhB, b1880, P76299); Flagellar biosynthetic protein FliP (fliP, b1948, P0AC05); Flagellar biosynthetic protein FliQ (fliQ, b1949, P0AC07); Flagellar biosynthetic protein FliR (fliR, b1950, P33135); Flagellar hook protein FlgE (flgE, b1076, P75937); Flagellar hook-associated protein 1 (flgK, b1082, P33235); Flagellar hook-associated protein 2 (fliD, b1924, P24216); Flagellar hook-associated protein 3 (flgL, b1083, P29744); Flagellar hook-basal body complex protein FliE (fliE, b1937, P0A8T5); Flagellar hook-length control protein (fliK, b1943, P52614); Flagellar protein FliO (fliO, b1947, P22586); Flagellar protein FliS (fliS, b1925, P26608); Flagellar protein FliT (fliT, b1926, P0ABY2); Flagellum-specific ATP synthase (fliI, b1941, P52612); Negative regulator of flagellin synthesis (flgM, b1071, P0AEM4)

Metabolites
ADP; Adenosine triphosphate; Hydrogen ion; Phosphate; Water